DNase I
Organism: Homo sapiens
Source: Phosphatome, fold

Members (8):
- INPP5A, INPP5B, INPP5D, INPP5E, INPP5J, INPP5K, INPPL1, OCRL